RHEA:15277: alpha-tubulin N-acetyltransferase

Enzyme classification: EC 2.3.1.108, alpha-tubulin N-acetyltransferase
Equation: L-lysyl-[alpha-tubulin] + acetyl-CoA = N(6)-acetyl-L-lysyl-[alpha-tubulin] + CoA + H(+)
Participants:
- L-lysyl-[alpha-tubulin]: GENERIC:11278; reactive part L-lysine residue (CHEBI:29969)
- acetyl-CoA [acetyl-CoA(4−)]: CHEBI:57288; formula C23H34N7O17P3S, charge -4; SMILES CC(=O)SCCNC(=O)CCNC(=O)[C@H](O)C(C)(C)COP(=O)([O-])OP(=O)([O-])OC[C@H]1O[C@@H](n2cnc3c(N)ncnc32)[C@H](O)[C@@H]1OP(=O)([O-])[O-]
- N(6)-acetyl-L-lysyl-[alpha-tubulin]: GENERIC:11279; reactive part N(6)-acetyl-L-lysine residue (CHEBI:61930)
- CoA [coenzyme A(4−)]: CHEBI:57287; formula C21H32N7O16P3S, charge -4; SMILES CC(C)(COP(=O)([O-])OP(=O)([O-])OC[C@H]1O[C@@H](n2cnc3c(N)ncnc32)[C@H](O)[C@@H]1OP(=O)([O-])[O-])[C@@H](O)C(=O)NCCC(=O)NCCS
- H(+) [hydron]: CHEBI:15378; formula H, charge 1; SMILES [H+]
Reaction SMILES (left to right): *N[C@@H](CCCC[NH3+])C(*)=O.CC(=O)SCCNC(=O)CCNC(=O)[C@H](O)C(C)(C)COP(=O)([O-])OP(=O)([O-])OC[C@H]1O[C@@H](N2C=NC3=C2N=CN=C3N)[C@H](O)[C@@H]1OP(=O)([O-])[O-]>>*N[C@@H](CCCCNC(C)=O)C(*)=O.CC(C)(COP(=O)([O-])OP(=O)([O-])OC[C@H]1O[C@@H](N2C=NC3=C2N=CN=C3N)[C@H](O)[C@@H]1OP(=O)([O-])[O-])[C@@H](O)C(=O)NCCC(=O)NCCS.[H+]
Status: approved, chemically balanced.
Gene Ontology function: GO:0019799 tubulin N-acetyltransferase activity
Cross-references: KEGG R04192; MetaCyc TUBULIN-N-ACETYLTRANSFERASE-RXN
Specific form of: L-lysyl-[protein] + acetyl-CoA = N(6)-acetyl-L-lysyl-[protein] + CoA + H(+) (RHEA:45948)

Enzymes curated in Swiss-Prot (32 proteins, 28 organisms):
- Drosophila melanogaster (Fruit fly): Atat, Alpha-tubulin N-acetyltransferase 1 (Q9VSY4; experimental; PMID:36302967); lky, Alpha-tubulin N-acetyltransferase 2 (Q9W5X9; by sequence model)
- Homo sapiens (Human): ATAT1, Alpha-tubulin N-acetyltransferase 1 (Q5SQI0; experimental; PMID:20829795, PMID:23071314, PMID:23110214, PMID:24906155)
- Aedes aegypti (Yellowfever mosquito) (Culex aegypti): AAEL008679, Alpha-tubulin N-acetyltransferase (Q16Y34; by sequence model)
- Anopheles gambiae (African malaria mosquito): AGAP005828, Alpha-tubulin N-acetyltransferase (Q7PNM6; by sequence model)
- Bos taurus (Bovine): ATAT1, Alpha-tubulin N-acetyltransferase 1 (Q58CX6; by sequence model)
- Caenorhabditis briggsae: atat-2, Alpha-tubulin N-acetyltransferase 2 (A8XKM2; by sequence model); mec-17, Alpha-tubulin N-acetyltransferase 1 (A8XRF5; by sequence model)
- Caenorhabditis elegans: mec-17, Alpha-tubulin N-acetyltransferase 1 (O45100; by sequence model); atat-2, Alpha-tubulin N-acetyltransferase 2 (Q23192; by sequence model)
- Culex quinquefasciatus (Southern house mosquito) (Culex pungens): CPIJ002083, Alpha-tubulin N-acetyltransferase (B0W3R7; by sequence model)
- Danio rerio (Zebrafish) (Brachydanio rerio): atat1, Alpha-tubulin N-acetyltransferase 1 (Q6PH17; by sequence model)
- Giardia intestinalis (strain ATCC 50803 / WB clone C6) (Giardia lamblia): GL50803_16348, Alpha-tubulin N-acetyltransferase (A8BM50; by sequence model)
- Leishmania braziliensis: LbrM25_V2.1130, Alpha-tubulin N-acetyltransferase (A4HE59; by sequence model)
- Leishmania infantum: LinJ25.1190, Alpha-tubulin N-acetyltransferase (A4I1F7; by sequence model)
- Leishmania major: LmjF25.1150, Alpha-tubulin N-acetyltransferase (Q4Q9X8; by sequence model)
- Macaca mulatta (Rhesus macaque): ATAT1, Alpha-tubulin N-acetyltransferase 1 (Q5TM63; by sequence model)
- Mus musculus (Mouse): Atat1, Alpha-tubulin N-acetyltransferase 1 (Q8K341; by sequence model)
- Phytophthora infestans (strain T30-4) (Potato late blight agent): PITG_13069, Alpha-tubulin N-acetyltransferase (D0NK82; by sequence model)
- Plasmodium falciparum (isolate 3D7): ATAT, Alpha-tubulin N-acetyltransferase (C0H559; by sequence model)
- Plasmodium knowlesi (strain H): PKH_072200, Alpha-tubulin N-acetyltransferase (B3L2R5; by sequence model)
- Plasmodium vivax (strain Salvador I): PVX_099660, Alpha-tubulin N-acetyltransferase (A5K6W4; by sequence model)
- Rattus norvegicus (Rat): Atat1, Alpha-tubulin N-acetyltransferase 1 (Q6MG11; by sequence model)
- Schistosoma japonicum (Blood fluke): SJCHGC00609, Alpha-tubulin N-acetyltransferase (Q5DD96; by sequence model)
- Sus scrofa (Pig): ATAT1, Alpha-tubulin N-acetyltransferase 1 (Q767K7; by sequence model)
- Tetrahymena thermophila (strain SB210): TTHERM_00355780, Alpha-tubulin N-acetyltransferase (Q22XZ3; by sequence model)
- Trichoplax adhaerens (Trichoplax reptans): TRIADDRAFT_53139, Alpha-tubulin N-acetyltransferase (B3RNE8; by sequence model)
- Trypanosoma brucei brucei (strain 927/4 GUTat10.1): Tb927.3.1400, Alpha-tubulin N-acetyltransferase (Q57XX3; by sequence model)
- Trypanosoma cruzi (strain CL Brener): Tc00.1047053467287.10, Alpha-tubulin N-acetyltransferase 1 (Q4CQJ5; by sequence model); Tc00.1047053509233.160, Alpha-tubulin N-acetyltransferase 2 (Q4DTX9; by sequence model)
- Xenopus laevis (African clawed frog): atat1, Alpha-tubulin N-acetyltransferase 1 (Q5FWM1; by sequence model)
- Xenopus tropicalis (Western clawed frog) (Silurana tropicalis): atat1, Alpha-tubulin N-acetyltransferase 1 (B2RZF9; by sequence model)

Literature: PMID:20829795, PMID:23071314, PMID:24906155, PMID:23110214, PMID:4066751
